Prl3a1
Organism: Mus musculus

Receptors in cell-cell communication lists:
Prlr (Prolactin receptor): listed by CellTalkDB; PMID 28245452